Nfix mouse PMID:32938475
GO-CAM causal activity model. Organism: Mus musculus.
Gene products: Nfix

Activities:
1. activity of Nfix [mutant phenotype: PMID 32938475]
   occurs in: spinal cord [PMID 32938475]
   is causally upstream of or within gene expression [mutant phenotype: PMID 32938475]